Goffin2010_L_plantarum_Metabolism (BioModels MODEL1011090000): Carbohydrate Metabolism
Organism: Lactiplantibacillus plantarum
6 reactions and 6 genes.

- D Glucose [extra_organism] + H [extra_organism] <-> D Glucose [cytosol] + H [cytosol]. D glucose transport inout via proton symporter, no gene assigned.
- glycogen [cytosol] <-> glycogen [extra_organism]. storagemobilisation of glycogen, no gene assigned.
- L Lactate <-> D Lactate in the cytosol. lactate racemase (EC 5.1.2.1), encoded by lp_0104 and lp_0105 and lp_0106 and lp_0107 and lp_0109.
- H2O + D Mannitol 1 phosphate -> D Mannitol + Phosphate in the cytosol. mannitol 1 phosphatase (EC 3.1.3.22), no gene assigned.
- H [extra_organism] + D Mannitol [extra_organism] <-> H [cytosol] + D Mannitol [cytosol]. mannitol transport in via proton symport, no gene assigned.
- dTDP 6 deoxy L mannose + NADP+ <-> dTDP 4 dehydro 6 deoxy L mannose + H + Nicotinamide adenine dinucleotide phosphate reduced in the cytosol. dTDP 4 dehydrorhamnose reductase (EC 1.1.1.133), encoded by lp_1190.

Genes: lp_0104, lp_0105, lp_0106, lp_0107, lp_0109, lp_1190